NADH dehydrogenase [ubiquinone] 1 alpha subcomplex assembly factor 7
KEGG ortholog K18164
Symbol: NDUFAF7

[Pathways]
  Thermogenesis (map04714)

[Functional classification]
  KEGG Orthology (KO) > Brite Hierarchies > Protein families: genetic information processing > Mitochondrial biogenesis
  Mitochondrial biogenesis > Mitochondrial quality control factors > Mitochondrial respiratory chain complex assembly factors > Complex-I assembly factors

[Genes in model organisms]
  Homo sapiens (human): NDUFAF7
  Mus musculus (house mouse): Ndufaf7
  Drosophila melanogaster (fruit fly): CG17726
  Caenorhabditis elegans (nematode): ZK1128.1
  Arabidopsis thaliana (thale cress): AT3G28700
  Rattus norvegicus (rat): Ndufaf7
  Danio rerio (zebrafish): ndufaf7
  Oryza sativa japonica (Japanese rice): 4324444

[References]
  Carilla-Latorre S et al. MidA is a putative methyltransferase that is required for mitochondrial complex I function. J Cell Sci 123:1674-83 (2010) PMID:20406883
